anthranilate dioxygenase large subunit (antA, PA2512)

Organism: Pseudomonas aeruginosa PAO1
Location: Cytoplasmic
General function: carbon utilization, aromatic compound catabolic process, cellular catabolic process, oxidation-reduction process, cellular aromatic compound metabolic process
Specific function: iron ion binding, oxidoreductase activity, acting on paired donors, with incorporation or reduction of molecular oxygen, NAD(P)H as one donor, and incorporation of two atoms of oxygen into one donor, oxidoreductase activity, 2 iron, 2 sulfur cluster binding, oxidoreductase activity, acting on paired donors, with incorporation or reduction of molecular oxygen

Reactions
anthranilate + Oxygen + NADH-P-OR-NOP + Hydrogen ion => catechol + Carbon dioxide + Ammonium + NAD-P-OR-NOP

Gene Ontology
Function: iron ion binding; oxidoreductase activity, acting on paired donors, with incorporation or reduction of molecular oxygen, NAD(P)H as one donor, and incorporation of two atoms of oxygen into one donor; oxidoreductase activity; 2 iron, 2 sulfur cluster binding; oxidoreductase activity, acting on paired donors, with incorporation or reduction of molecular oxygen
Process: carbon utilization; aromatic compound catabolic process; cellular catabolic process; oxidation-reduction process; cellular aromatic compound metabolic process